hsa-miR-194-5p
Homo sapiens, DIANA-TarBase

Experimentally supported targets (144):
- ACBD3 (acyl-CoA binding domain containing 3)
- AKAP6 (A-kinase anchoring protein 6)
- APP (amyloid beta precursor protein)
- ARPP19 (cAMP regulated phosphoprotein 19)
- ARRDC3 (arrestin domain containing 3)
- ASAP1 (ArfGAP with SH3 domain, ankyrin repeat and PH domain 1)
- ASCC3 (activating signal cointegrator 1 complex subunit 3)
- ATP9A (ATPase phospholipid transporting 9A)
- BBS2 (Bardet-Biedl syndrome 2)
- BCAT1 (branched chain amino acid transaminase 1)
- BIRC6 (baculoviral IAP repeat containing 6)
- BMPR2 (bone morphogenetic protein receptor type 2)
- BTAF1 (B-TFIID TATA-box binding protein associated factor 1)
- CAV1 (caveolin 1)
- CBLB (Cbl proto-oncogene B)
- CCT3 (chaperonin containing TCP1 subunit 3)
- CD2AP (CD2 associated protein)
- CD81 (CD81 molecule)
- CDH11 (cadherin 11)
- CDKN1B (cyclin dependent kinase inhibitor 1B)
- CHAC1 (ChaC glutathione specific gamma-glutamylcyclotransferase 1)
- CHD1 (chromodomain helicase DNA binding protein 1)
- CHD6 (chromodomain helicase DNA binding protein 6)
- CHP1 (calcineurin like EF-hand protein 1)
- CLCN5 (Cl-/H+ antiporter 5)
- CLDND1 (claudin domain containing 1)
- CTTNBP2 (cortactin binding protein 2)
- CUL4B (cullin 4B)
- CYB5R4 (cytochrome b5 reductase 4)
- CYP20A1 (cytochrome P450 family 20 subfamily A member 1)
- CYTH3 (cytohesin 3)
- DCAF6 (DDB1 and CUL4 associated factor 6)
- DCUN1D4 (defective in cullin neddylation 1 domain containing 4)
- DDB1 (damage specific DNA binding protein 1)
- DDX17 (DEAD-box helicase 17)
- DGLUCY (D-glutamate cyclase)
- DHCR24 (24-dehydrocholesterol reductase)
- DSC2 (desmocollin 2)
- DYNC1H1 (dynein cytoplasmic 1 heavy chain 1)
- EDEM3 (ER degradation enhancing alpha-mannosidase like protein 3)
- ETNK1 (ethanolamine kinase 1)
- EVI5 (ecotropic viral integration site 5)
- FAM193B (family with sequence similarity 193 member B)
- FEM1C (fem-1 homolog C)
- FHIP2A (FHF complex subunit HOOK interacting protein 2A)
- FNBP1 (formin binding protein 1)
- FOSL2 (FOS like 2, AP-1 transcription factor subunit)
- G3BP1 (G3BP stress granule assembly factor 1)
- GNAI3 (G protein subunit alpha i3)
- GOLM1 (golgi membrane protein 1)
- GPR158 (G protein-coupled receptor 158)
- GYG1 (glycogenin 1)
- HDHD5 (haloacid dehalogenase like hydrolase domain containing 5)
- HECTD1 (HECT domain E3 ubiquitin protein ligase 1)
- HLA-DQA1 (major histocompatibility complex, class II, DQ alpha 1)
- IKZF3 (IKAROS family zinc finger 3)
- IL6ST (interleukin 6 cytokine family signal transducer)
- INPP5K (inositol polyphosphate-5-phosphatase K)
- IST1 (IST1 factor associated with ESCRT-III)
- ITGB8 (integrin subunit beta 8)
- ITPRIPL2 (ITPRIP like 2)
- ITSN1 (intersectin 1)
- JADE1 (jade family PHD finger 1)
- JMJD1C (jumonji domain containing 1C)
- KANK2 (KN motif and ankyrin repeat domains 2)
- KDM4A (lysine demethylase 4A)
- KRR1 (KRR1 small subunit processome component)
- LAPTM4A (lysosomal protein transmembrane 4 alpha)
- LDLR (low density lipoprotein receptor)
- LIMK2 (LIM domain kinase 2)
- MACF1 (microtubule actin crosslinking factor 1)
- MAP1B (microtubule associated protein 1B)
- MCL1 (MCL1 apoptosis regulator, BCL2 family member)
- MDFIC (MyoD family inhibitor domain containing)
- MTHFD2 (methylenetetrahydrofolate dehydrogenase (NADP+ dependent) 2, methenyltetrahydrofolate cyclohydrolase)
- MYL12B (myosin light chain 12B)
- NAA35 (N-alpha-acetyltransferase 35, NatC auxiliary subunit)
- NECTIN4 (nectin cell adhesion molecule 4)
- NEMF (nuclear export mediator factor)
- NUP107 (nucleoporin 107)
- NUP205 (nucleoporin 205)
- OSBP (oxysterol binding protein)
- PCBD1 (pterin-4 alpha-carbinolamine dehydratase 1)
- PCLO (piccolo presynaptic cytomatrix protein)
- PCNX1 (pecanex 1)
- PGK1 (phosphoglycerate kinase 1)
- PRDM2 (PR/SET domain 2)
- PRKD3 (protein kinase D3)
- PSMD13 (proteasome 26S subunit, non-ATPase 13)
- PSME4 (proteasome activator subunit 4)
- RAB11FIP2 (RAB11 family interacting protein 2)
- RAB2A (RAB2A, member RAS oncogene family)
- RABAC1 (Rab acceptor 1)
- RBM39 (RNA binding motif protein 39)
- RBX1 (ring-box 1)
- REV3L (REV3 like, DNA directed polymerase zeta catalytic subunit)
- RGPD3 (RANBP2 like and GRIP domain containing 3)
- RICTOR (RPTOR independent companion of MTOR complex 2)
- RIMS2 (regulating synaptic membrane exocytosis 2)
- RNF217 (ring finger protein 217)
- RNF6 (ring finger protein 6)
- RP11-35N6.1
- RPE (ribulose-5-phosphate-3-epimerase)
- RWDD2A (RWD domain containing 2A)
- SACS (sacsin molecular chaperone)
- SAMTOR (S-adenosylmethionine sensor upstream of mTORC1)
- SATB1 (SATB homeobox 1)
- SCP2 (sterol carrier protein 2)
- SINHCAF (SIN3-HDAC complex associated factor)
- SLAIN2 (SLAIN family member 2)
- SLC1A5 (solute carrier family 1 member 5)
- SLC2A3 (solute carrier family 2 member 3)
- SLC7A2 (solute carrier family 7 member 2)
- SRCAP (Snf2 related CREBBP activator protein)
- SRGN (serglycin)
- ST13 (ST13 Hsp70 interacting protein)
- TAF1 (TATA-box binding protein associated factor 1)
- TBCK (TBC1 domain containing kinase)
- TECPR2 (tectonin beta-propeller repeat containing 2)
- TGFBR3 (transforming growth factor beta receptor 3)
- TGIF1 (TGFB induced factor homeobox 1)
- THAP10 (THAP domain containing 10)
- THBS1 (thrombospondin 1)
- TLE4 (TLE family member 4, transcriptional corepressor)
- TLK1 (tousled like kinase 1)
- TM9SF2 (transmembrane 9 superfamily member 2)
- TMED7 (transmembrane p24 trafficking protein 7)
- TMEM132B (transmembrane protein 132B)
- TMEM87A (transmembrane protein 87A)
- TOR1AIP1 (torsin 1A interacting protein 1)
- TRDN (triadin)
- TRIP12 (thyroid hormone receptor interactor 12)
- TSC2 (TSC complex subunit 2)
- TSC22D1 (TSC22 domain family member 1)
- TTC3 (tetratricopeptide repeat domain 3)
- UBN2 (ubinuclein 2)
- USP33 (ubiquitin specific peptidase 33)
- YWHAE (tyrosine 3-monooxygenase/tryptophan 5-monooxygenase activation protein epsilon)
- ZCCHC2 (zinc finger CCHC-type containing 2)
- ZDHHC21 (zDHHC palmitoyltransferase 21)
- ZNF217 (zinc finger protein 217)
- ZNF281 (zinc finger protein 281)
- ZNF518A (zinc finger protein 518A)
- ZSWIM4 (zinc finger SWIM-type containing 4)
